# The DUF1640 Domain-containing Protein (DUF1640) Family (TC 9.B.466)

Transporter Classification Database family. Class 9: Incompletely Characterized Transport Systems; subclass 9.B: Putative transport proteins.

The DUF1640 Domain-containing Protein (DUF1640) Family The members of this family include proteins that may be in the mitorchondrial inner membrane and facilitate cytochrome c oxidase assembly. They include factors involved in maintaining cellular protein homeostasis (Dederer and Lemberg 2021).